poc5 (ZFIN:ZDB-GENE-060526-135)
Organism: Danio rerio
Type: Gene Ontology causal activity model

Annotated activities:
- poc5 acts causally upstream of or within eye photoreceptor cell development [PMID 29272404]
- poc5 acts causally upstream of or within visual behavior [PMID 29272404]
Other statements:
- poc5 (located in photoreceptor connecting cilium) [PMID 29272404]